Reaction catalysed:
- 4-O-{[(2R)-1-glycerylphospho](n)-(2R)-1-glycerylphospho}-N-acetyl-beta-D-mannosaminyl-(1->4)-N-acetyl-alpha-D-glucosaminyl undecaprenyl diphosphate + n UDP-alpha-D-glucose = 4-O-{[(2R)-2-alpha-D-glucosyl-1-glycerylphospho](n)-(2R)-1-glycerylphospho}-N-acetyl-beta-D-mannosaminyl-(1->4)-N-acetyl-alpha-D-glucosaminyl undecaprenyl diphosphate + n UDP + n H(+)
Rhea reactions: 4-O-{[(2R)-1-glycerylphospho](n)-(2R)-1-glycerylphospho}-N-acetyl-beta-D-mannosaminyl-(1->4)-N-acetyl-alpha-D-glucosaminyl undecaprenyl diphosphate + n UDP-alpha-D-glucose = 4-O-{[(2R)-2-alpha-D-glucosyl-1-glycerylphospho](n)-(2R)-1-glycerylphospho}-N-acetyl-beta-D-mannosaminyl-(1->4)-N-acetyl-alpha-D-glucosaminyl undecaprenyl diphosphate + n UDP + n H(+) (RHEA:15845)
Pathways recorded on its proteins:
- Cell wall biogenesis; poly(glycerol phosphate) teichoic acid biosynthesis (1)

Swiss-Prot proteins (1 in 1 organisms):
- Bacillus subtilis (strain 168): tagE (P13484)

This is EC 2.4.1.52, poly(glycerol-phosphate) alpha-glucosyltransferase.
Other names: UDP glucose-poly(glycerol-phosphate) alpha-glucosyltransferase
Class: Transferases (EC 2.-.-.-) > Glycosyltransferases (EC 2.4.-.-) > Hexosyltransferases (EC 2.4.1.-)
Comments:
- Involved in the biosynthesis of poly glycerol phosphate teichoic acids in bacterial cell walls.
- This enzyme, isolated from Bacillus subtilis 168, adds an alpha-D-glucose to the free OH groups of the glycerol units.
- The enzyme has a strong preference for UDP-alpha-glucose as the sugar donor.
- It has no activity with poly(ribitol phosphate).
